Mitochondrial electron transport chain, disrupted
Key event 178, AOP-Wiki

Level of organisation: Cellular
Cell type: eukaryotic cell
Component: object mitochondrial respiratory chain (GO:0005746), action disrupted
Upstream events: Increase, Ca++ (intracellular); Altered, Redox Homeostasis; Iron-sulfur cluster assembly, impaired; Tricarboxylic acid (TCA) cycle, disrupted
Downstream events: Mitochondrial ATP production, decreased; Increase, Reactive oxygen species

Part of:
- Calcium-mediated neuronal ROS production and energy imbalance (AOP 26, as key event)
- Binding of electrophilic chemicals to SH(thiol)-group of proteins and /or to seleno-proteins involved in protection against oxidative stress leads to chronic kidney disease (AOP 284, as key event)
- DBDPE-induced inhibition of mitochondrial complex Ⅰ leading to population decline via neurotoxicity and metabotoxicity. (AOP 564, as key event)
- Increase of intracellular copper leading to cuproptosis via interference with energy metabolism (AOP 590, as key event)